Reaction: tetradecanoyl-[acyl-carrier protein] hydrolase
KEGG reaction R08159

[Equation]
Tetradecanoyl-[acp] + H2O <=> Acyl-carrier protein + Tetradecanoic acid

[Compounds]
- H2O (C00001, H2O)
- Acyl-carrier protein (C00229, HSR)
- Tetradecanoyl-[acp] (C05761, C14H27OSR)
- Tetradecanoic acid (C06424, C14H28O2)

[Substrate-product pairs]
- Tetradecanoyl-[acp] / Tetradecanoic acid (RC00014)
- Acyl-carrier protein / Tetradecanoyl-[acp] (RC00039)

[Pathways]
- Fatty acid biosynthesis (map00061)
- Metabolic pathways (map01100)

[Enzymes]
- oleoyl-[acyl-carrier-protein] hydrolase (EC 3.1.2.14)

[Orthologs]
- fatty acid synthase, animal type (FASN, K00665): human FASN
- fatty acyl-ACP thioesterase B (FATB, K10781): Arabidopsis FATB

[Cross-references]
- RHEA: 30126
